Curated chemical-gene interactions, Comparative Toxicogenomics Database
Organism: Homo sapiens

The compound analog results in increased activity of protein:
- NR1I3 (PMID 26231822)

The compound results in increased activity of protein:
- NR1I3 (PMID 26231822)

Interactions in context:
- the compound metabolite inhibits the reaction [SULT2A1 protein affects the metabolism of Dehydroepiandrosterone] (PMID 17112228)
- the compound metabolite inhibits the reaction [SULT2A1 protein results in increased sulfation of Dehydroepiandrosterone] (PMID 24508592)

Compound: 2,5-dichlorobiphenyl (MeSH C029905)
